# ynbABCD

Organism: Escherichia coli K-12 MG1655
Source: RegulonDB 14.5
Location: 1477621-1482201, forward strand
Promoter sequences: the transcription start is the capital letter

Genes in order:
1. ynbA (b1408): CDP-alcohol phosphatidyltransferase domain-containing protein YnbA
2. ynbB (b1409): putative CDP-diglyceride synthase
3. ynbC (b1410): hydrolase/methyltransferase domain-containing protein YnbC
4. ynbD (b1411): phosphatase domain-containing protein YnbD

Transcription units:
- ynbA, ynbB, ynbC, ynbD, from promoter ynbAp, start -24 from ynbA, sequence atttttaatgaaacggcgtgttgcgatatctccgtcaggggaattgatgcaccatagcgcAaaccgaattatcaaggattg; activated by RcsB-BglJ. Weak evidence.
